Pentose phosphate pathway in Chlorobaculum tepidum (strain ATCC 49652 / DSM 12025 / NBRC 103806 / TLS) (Chlorobium tepidum)

Class: Carbohydrate degradation

Sub-pathway: D-glyceraldehyde 3-phosphate and beta-D-fructose 6-phosphate from D-ribose 5-phosphate and D-xylulose 5-phosphate (non-oxidative stage)
Step 2 of 3: Transaldolase, gene tal (CT0010), UniProt Q8KGF8, EC 2.2.1.2
  D-sedoheptulose 7-phosphate + D-glyceraldehyde 3-phosphate = D-erythrose 4-phosphate + beta-D-fructose 6-phosphate [RHEA:17053]
  Location: Cytoplasm
  Evidence for the pathway: by sequence model
